Curated chemical-gene interactions, Comparative Toxicogenomics Database
Organism: Mus musculus

Interactions in context:
- the compound promotes the reaction [[INS1 protein co-treated with Dexamethasone co-treated with 1-Methyl-3-isobutylxanthine] results in increased phosphorylation of ACACA protein] (PMID 30446312)
- the compound inhibits the reaction [[INS1 protein co-treated with Dexamethasone co-treated with 1-Methyl-3-isobutylxanthine] results in increased expression of CEBPA mRNA] (PMID 30446312)
- the compound inhibits the reaction [[INS1 protein co-treated with Dexamethasone co-treated with 1-Methyl-3-isobutylxanthine] results in increased expression of CEBPA protein] (PMID 30446312)
- dorsomorphin inhibits the reaction [the compound inhibits the reaction [[INS1 protein co-treated with Dexamethasone co-treated with 1-Methyl-3-isobutylxanthine] results in increased expression of CEBPB protein]] (PMID 30446312)
- the compound inhibits the reaction [[INS1 protein co-treated with Dexamethasone co-treated with 1-Methyl-3-isobutylxanthine] results in increased expression of CEBPB mRNA] (PMID 30446312)
- the compound inhibits the reaction [[INS1 protein co-treated with Dexamethasone co-treated with 1-Methyl-3-isobutylxanthine] results in increased expression of CEBPB protein] (PMID 30446312)
- the compound inhibits the reaction [[INS1 protein co-treated with Dexamethasone co-treated with 1-Methyl-3-isobutylxanthine] results in increased expression of FABP4 protein] (PMID 30446312)
- the compound inhibits the reaction [[INS1 protein co-treated with Dexamethasone co-treated with 1-Methyl-3-isobutylxanthine] results in increased expression of FASN protein] (PMID 30446312)
- dorsomorphin inhibits the reaction [the compound inhibits the reaction [[INS1 protein co-treated with Dexamethasone co-treated with 1-Methyl-3-isobutylxanthine] results in increased expression of PPARG protein]] (PMID 30446312)
- the compound inhibits the reaction [[INS1 protein co-treated with Dexamethasone co-treated with 1-Methyl-3-isobutylxanthine] results in increased expression of LPL protein] (PMID 30446312)
- the compound inhibits the reaction [[INS1 protein co-treated with Dexamethasone co-treated with 1-Methyl-3-isobutylxanthine] results in increased expression of PPARG mRNA] (PMID 30446312)
- the compound inhibits the reaction [[INS1 protein co-treated with Dexamethasone co-treated with 1-Methyl-3-isobutylxanthine] results in increased expression of PPARG protein] (PMID 30446312)

Effects on cell and tissue processes:
- the compound inhibits the reaction [[INS1 protein co-treated with Dexamethasone co-treated with 1-Methyl-3-isobutylxanthine] results in increased fat cell differentiation], in 3T3-L1 Cells (PMID 30446312)
- the compound inhibits the reaction [[INS1 protein co-treated with Dexamethasone co-treated with 1-Methyl-3-isobutylxanthine] results in increased lipid droplet formation], in 3T3-L1 Cells (PMID 30446312)
- the compound inhibits the reaction [[[INS1 protein co-treated with Dexamethasone co-treated with 1-Methyl-3-isobutylxanthine] affects triglyceride metabolic process] which results in increased abundance of Triglycerides], in 3T3-L1 Cells (PMID 30446312)

Compound: rotenoisin A (MeSH C000712072)
